Curated chemical-gene interactions, Comparative Toxicogenomics Database (part 1 of 4)
Organism: Homo sapiens

The compound results in decreased expression of mRNA:
- A2ML1, AACSP1, AAMDC, AATBC, ABCA13, ABCA3, ABCA6, ABCA9, ABCG1, ABHD5, ABLIM3, ACACB, ACADL, ACAT2, ACCS, ACER1, ACOX2, ACP6, ACSBG1, ACSF2, ACSM3, ACSS2, ACTA2, ADAM33, ADCY2, ADCY6, ADGRF4, ADGRL3, ADGRV1, ADHFE1, ADIRF-AS1, ADRB1, ADSS1, AFDN-DT, AGAP11, AGBL3, AGFG2, AKAP19, ALDH1A1, ALDH1L1, ALDH5A1, ALDH6A1, ALKBH7, ALOX12, ALOX15B, AMT, ANG, ANGPTL1, ANGPTL7, ANK3, ANKRD29, ANKRD35, ANXA11, ANXA9, APBA1, APLNR, APOC1, APOE, AQP5, AR, ARFGEF3, ARHGEF12, ARHGEF28, ARK2C, ARMCX4, AS3MT, ASB9, ASPA, ASTN2, ATG9B, ATP13A5, ATP1A2, ATP6V0A4, ATP6V1C2, AWAT1, AXDND1, AXIN2, AZGP1, BAMBI, BCAM, BCKDHB, BCL11A, BDH2, BEAN1, BEND7, BHLHE22, BHLHE41, BMP7, BNC2, BOC, BTC, BTD, BTNL9, C16orf89, C17orf100, C1orf115, C1orf210, C1QTNF3, C2orf72, C2orf92, C3orf52, C3orf80, C5orf46, C6orf141, C8orf88, C9orf152, C9orf85, CA6, CAB39L, CABLES1, CABYR, CACNA1D, CADM2, CAMSAP3, CAP2, CAPN13, CAPN6, CAPN8, CAPZA3, CARMN, CASC15, CASQ2, CBLN2, CBX7, CC2D2A, CCDC121, CCDC146, CCDC149, CCDC8, CCL28, CCNG2, CD34, CD36, CDH6, CDK15, CDKL2, CDKN1C, CDON, CEACAM7, CELF6, CEP126, CEP70, CERCAM, CES4A, CFAP70, CFAP91, CFTR, CGNL1, CHDH, CHEK1 (PMID 24768652)
- CHODL, CHP1, CHP2, CHRM3, CIDEA, CILP, CKMT2, CLCA4, CLCN4, CLDN10, CLDN8, CLEC12B, CLMN, CMYA5, CNGA1, CNKSR2, CNTN1, CNTN4, CNTNAP3P2, COBL, COCH, COL14A1, COL16A1, COL21A1, COL28A1, COL4A5, COL4A6, COL7A1, COL8A1, CORIN, CPE, CPQ, CRACR2B, CRAT, CREB3L4, CRISP3, CRISPLD1, CSMD1, CTDSPL, CTNNBIP1, CTNND2, CTPS2, CTTNBP2, CYP1A2, CYP2B7P, CYP39A1, CYP3A4, CYP3A5, CYP4F12, CYP4F8, CYTL1, DACH1, DAPL1, DBP, DCD, DCLK1, DCT, DCTN1-AS1, DDIT4L, DEPTOR, DES, DGAT2, DHCR7, DHRS11, DICER1-AS1, DIRAS3, DISP1, DKK3, DLG2, DLX2, DLX4, DNAJC18, DOCK9, DORIP1, DPF3, DPT, DQX1, DSEL, DSG2-AS1, DYNC1I1, DYNC2H1, DYNLRB2, DZIP1, EBF3, ECRG4, EDAR, EDIL3, EEF1AKMT2, EFHC1, EFHC2, EFNB3, EGF, ELF5, ELOVL3, EMC3, EMCN, EMILIN3, EML6, ENTPD3, ENTREP1, EOLA2-DT, EPB41L4B, EPDR1, EPHA7, EPHB6, EPHX2, EPS8L1, ERBB4, ESRG, ESRRG, ESYT3, ETV1, EVC, EYA2, FA2H, FABP7, FADS2, FAM149A, FAM162B, FAM167A, ZBED11, ZBED8, FAM228B, FAM234B, FAM78B, FAR2, FASN, FAT3, FAXDC2, FBXO32, FCHSD2, FGF1, FGF14-AS2, FGFBP2, FGFR2, FHL1, FHOD3, FIGN, FILIP1, FITM2, FLRT1, FMO1, FMO2, FMO4, FMO5, FNDC5, FOLR1, FOXC1, FOXO4, FOXP2 (PMID 24768652)
- FRAS1, FREM2, FRY, FRZB, FUBP1, FXYD6, FZD4, GABRP, GAL, GALNT16, GARNL3, GAS2, GATA3, GATA6, GATM, GCHFR, GDF10, GDPD1, GFRA1, GFRA3, GIPC2, GJC1, GK5, GKAP1, GLB1L, GLIDR, GLRB, GLS2, GLT8D2, GPAM, GPC3, GPC4, GPD1, GPIHBP1, GPLD1, GPNMB, GPSM2, GRAMD1C, GRB14, GREB1, GRIA2, GRIA3, GRIK2, GRIN2A, GRIN3A, GRTP1, GSTA3, GSTM1, GSTM2, GSTM3, GSTM4, GSTT1, GUCY1A2, GUSBP1, H2AJ, HAO2, HCG11, HCN3, HDAC5, HEMK2, HEPH, HEY2, HIF3A, HILPDA, HLF, HMCN1, HMGCS2, HNMT, HOTAIR, HOXA2, HOXA3, HOXA5, HOXA7, HOXB3, HOXB5, HOXC10, HOXC11, HOXD4, HS3ST6, HSD11B1, HSD11B2, HSPA2, HSPB2, HTRA1, HYI, HYKK, ID4, IFT27, IGDCC4, IGF1, IGFBP6, IL11RA, IL18, IL20RA, IL33, IL34, IL37, INHBB, INMT, INSIG1, INSR, INTU, IQCH-AS1, IRS2, IRX1, IRX5, IST1, ISYNA1, ITGA7, ITGA8, ITGBL1, ITIH5, ANOS1, KANK1, KANK4, KANSL1-AS1, KBTBD3, KCNA2, KCNAB1, KCNH8, KCNIP2, KCNJ5-AS1, KCNK5, KCNMA1, KCTD4, KIF26B, KIZ, KLB, KLF15, KLF3-AS1, KLF8, KLHDC1, KLHDC8B, KLHL31, KLRG2, KRT15, KRT18, KRT19, KRT4, KRT7, KRT77, KY, L3MBTL1, LAMB2, LARGE2, LARP6, LCA5, LCE1E, LDB3, LDHD (PMID 24768652)
- LEPR, LGR5, LGR6, LINC00173, TEDAR, LINC00592, LINC00663, LINC00886, LINC00899, LINC00900, LINC00957, LINC00964, LINC00992, LINC01208, LINC01550, LINC01554, LINC01558, LINC02210, LIPH, LMO3, LMO4, LMOD1, LNP1, LONRF1, LONRF2, LPL, LRP4, LRRC17, LRRC34, LRRC36, LSAMP, LSS, LTBP2, LTBP4, LVRN, LYPD6, LYPLAL1, MACROD2, MAGI1, MAGI2, MAML3, MAP1LC3A, MAP6, MAPT, MATN3, MB, MBOAT2, MEGF10, MEGF6, MEIS1, MELTF, MERTK, MFAP3L, MGP, MGST1, MICU3, MID1, MID2, MINCR, MIR181A2HG, MIR210HG, MIR570HG, MIR99AHG, MLPH, MMP27, MOGAT1, MOGAT2, MON2, MORN4, MPL, MPPED2, MPZ, MRAP, MRAP2, MRC2, MST1, MST1L, MTARC1, MTARC2, MTERF2, MTUS1, MUC15, MUC7, MVK, MYBPC1, MYEF2, MYEOV, MYH10, MYH11, MYLK, MYO5C, MYOCD, MYRIP, N4BP2L1, NALCN, NBEA, NBR2, NCALD, NCAM1, NDNF, NDP, NDRG2, NDRG4, NEBL, NEDD4L, NEGR1, NEXMIF, NFATC4, NFIX, NHLH2, NINL, NIPSNAP3B, NMNAT3, NOL3, NOSTRIN, NPNT, NPR2, NPY1R, NR1H3, NR2F2-AS1, NR3C2, NREP, NRG2, NRXN1, NSUN7, NTRK3, NUAK1, NUDT7, NYNRIN, OBP2B, OBSL1, OCA2, OLFML2A, OSER1-DT, P2RX1, PADI3, PAIP2B, PALMD, PAMR1, PANK1, PAPLN, PARD3, PARD3B, PBX1, PCAT6, PCDH7, PCLO, PCOTH, PCP4, PCTP (PMID 24768652)
- PDE1A, PDE2A, PDE5A, PDE6A, PDE8B, PDE9A, PDK3, PDSS2, PDZD2, PDZK1, PEAR1, PECR, PEG3, PEG3-AS1, PELI2, PEX11A, PGM5, PGR, PHF7, PHOSPHO2, PIERCE2, PIEZO2, PIGZ, PIK3C2G, PIP, PITPNM3, PITX2, PJVK, PKLR, PLA2G4C, PLA2G7, PLA2R1, PLAAT5, PLAG1, PLCB4, PLCE1, PLCXD3, PLEKHH1, PLEKHH2, PLIN5, PLLP, PLN, PLPP4, PNKD, PNLDC1, PNLIPRP3, PNMA8A, PNPLA3, PNPLA7, PODN, POLR2J4, POM121L9P, PON3, POSTN, POU2AF3, POU2F3, PPARG, PPARGC1A, PPDPFL, PPFIA4, PPFIBP1, PPM1H, PPM1L, PPP1R1B, PPP1R26-AS1, PPP1R9A, PRDM16, PRICKLE1, PRIMA1, PRKAA2, PRKG1, PRND, PRO1804, PRR15L, PRSS12, PRSS8, PRTFDC1, PSD3, PTGR3, PTN, PTPRD, PXMP2, PXMP4, PYROXD2, QPRT, RAB3B, RAB40B, RAB6B, RAB9B, RAPGEF3, RASD2, RASEF, RASSF6, RASSF9, RBM20, RBM24, RBM26-AS1, RBP1, RBPMS2, REEP1, REEP6, REPS2, RERG, RERGL, RET, RFTN2, RGMB, RGN, RGS22, RGS5, RHOBTB3, RHPN2, RIMBP2, RIMS2, RNASE4, RNF128, RNF150, RNF180, RNF39, ROBO2, ROPN1, RORA, RORC, RPL31, RPRML, RPS6KA6, RRAGB, RSPH1, RUNX1T1, RYR3, SALL2, SAMD5, SBF2-AS1, SCARB1, SCD5, SCGB1D2, SCGB2A1, SCGB2A2, SCN7A, SCNN1B, SCRG1, SCTR, SCUBE2, SCUBE3, SEC16B, SELENBP1, SELENOP, SEMA3E, SEMA3G, SEMA4G (PMID 24768652)
- SEMA6D, SERHL2, SERPINA5, SERPINI1, SERTAD4, SERTM1, SESN1, SEZ6L, SGCD, SGK2, SGSM1, SH3BGR, SH3BGRL2, SHANK2, SHC3, SHC4, SHROOM3, SIM2, SKIDA1, SLC12A2, SLC14A1, SLC16A10, SLC22A15, SLC25A18, SLC25A21-AS1, SLC25A27, SLC25A34, SLC25A35, SLC26A3, SLC26A7, SLC27A1, SLC27A6, SLC2A12, SLC35E3, SLC35F1, SLC35G1, SLC38A4, SLC40A1, SLC44A5, SLC46A2, SLC47A1, SLC5A9, SLC60A1, SLC6A16, SLC6A2, SLITRK4, SLITRK6, SMAD5-AS1, SNCA, SNHG28, SORBS2, SOSTDC1, SOX10, SOX6, SOX9-AS1, SP6, SPAG17, SPATA6, SPATA6L, SPTBN1, SRCIN1, SSBP2, SSPN, SSTR1, ST6GAL2, ST7L, STARD9, STK32A, STOX2, STRC, STX17-DT, STX19, STXBP6, SULT1E1, SUSD2, SYN2, SYNE1, SYNE4, SYNGR1, SYNPO2, SYT17, TANC1, TCEAL2, TCF7L1, TCF7L2, TCP11L2, TDRD6, TDRP, TECRL, TENM1, TF, TFAP2B, TFCP2L1, TFDP2, TG, TGFB2, THAP10, THRSP, THSD4, TIMP3, TIMP4, TLCD4, TLCD5, TLE1, TLE2, TM7SF2, TMC4, TMEM116, TMEM139, TMEM161B-DT, TMEM17, TMEM178A, FAABTP, TMEM213, TMEM225B, TMEM266, TMEM47, TMEM64, TMEM97, TMPRSS11E, TMPRSS2, TNN, TOX3, TP53AIP1, TPCN1, TPD52L1, TPM1, TPTE2P5, TRAF3IP2-AS1, TRAM1L1, TRAPPC6A, TRHDE-AS1, TRIL, TRIM2, TRIM45, TRIM55, TRIM6, TRIM9, TRPC1, TSHR, TSPAN11, TSPAN6, TSPAN8, TSPYL3, TTC12, TTC6, TTLL7, TUB, TUBG2, TXNDC16 (PMID 24768652)
- TXNL1, TYSND1, UACA, UBE2QL1, ULK2, ULK4, UNC5B-AS1, UPB1, USP2, USP47, USP51, VEPH1, VGLL2, VIPR1, VTCN1, WDFY3-AS2, WDR27, WDR72, WIPF3, WNK2, WNT3, WNT4, XKR4, YBX2, YPEL3, ZBED3, ZBED3-AS1, ZBTB16, ZBTB20, ZC2HC1B, ZC3H6, ZFP14, ZFP2, ZG16B, ZKSCAN3, ZMIZ1-AS1, ZMYM2, ZMYND12, ZNF10, ZNF204P, ZNF251, ZNF254, ZNF273, ZNF300P1, ZNF334, ZNF385B, ZNF396, ZNF404, ZNF415, ZNF418, ZNF436-AS1, ZNF471, ZNF503-AS1, ZNF519, ZNF521, ZNF540, ZNF582-DT, ZNF599, ZNF606, ZNF667, ZNF677, ZNF704, ZNF711, ZNF827, ZNF844, ZNF883, ZSCAN26, ZSCAN31 (PMID 24768652)
- AACS, ABCA8, ABCB1, ABCC6, ACO1, ACOT4, ACSM5, ACSS3, ACTG2, ACVR1C, ACYP2, ADAM22, ADGRA2, ADH1B, ADORA1, AFAP1L1, AGPAT3, AGTR1, AK9, AKAP1, AKT2, ALDH1A2, ALDOC, AMIGO1, ANKDD1A, ANKRD30B, ANOS1, AOC3, AQP7, ARHGAP24, ARHGAP29, ARHGAP44, ASH1L, ATF7, ATP1B1, ATP1B2, ATP6AP1L, ATP6V1B1, ATP7B, BBIP1, BCHE, BCL6B, BDNF, BEX4, BPHL, BRAF, BTBD8, C11orf52, C14orf132, C14orf93, C19orf18, C1QTNF7, C3orf70, C6orf163, C7, C8orf34, CACNB2, CADM1, CALB2, CAMK2N1, CAPN5, CAVIN2, CCDC160, CCDC171, CCDC191, CCDC85A, CCM2L, CCPG1, CD200, CD300LG, CDH19, CDK19, CDKL3, CDKN2C, CEACAM5, CEACAM6, CENPV, CEP68, CEP95, CES1, CIDEC, CLCNKB, CLDN11, CLDN5, CLDN7, CLEC3B, CLEC4F, CLIC5, CLMP, CLSTN2, CLTRN, CLYBL, CMBL, CNN1, COPG2IT1, CORO2B, COX4I2, COX7A1, CPEB3, CPED1, CPLANE1, CPNE4, CREBRF, CRTAP, CRYM, CSAD, CSRNP3, CTIF, CTSF, CYP27A1, CYP2U1, CYS1, DACT1, DAND5, DBT, DCBLD2, DCXR, DIPK1B, DIXDC1, DKK2, DLC1, DLX6, DMD, DNAH5, DNASE1, DNER, DPP6, DPY19L2, DRAIC, DSG2, DST, DTNA, DTWD1, DTX3, EBF1, EBF2, ECHDC2, ECHDC3, ECI2, ECM2, EDA, EDN1, EEPD1, EFCAB3, EFCC1, EFHB, EFHD1, EGFL7, EHBP1, ELAPOR1 (PMID 25583101)
- ELAVL1, ELN, EMX2, EMX2OS, EN1, ENPP1, EPB41L5, EPCAM, EPHX1, EPOR, ERC1, ETFBKMT, EYA4, EZH1, F10, F5, FAHD2A, FAM13A, FAM13C, FAM184B, MIMS2, FAM219B, FARP1, FAXC, FBXL13, FGD5, FGF13, FGF14, FGGY, FIBIN, FNBP1L, FOLH1, FOXD1, FOXI1, FREM1, FRMD4A, FXYD1, FZD1, FZD8, GABRB2, GATAD1, GHR, GLYATL1, GNAZ, GNG7, GPC6, GPER1, GPR12, GPR146, GPRASP1, GPRASP2, GRB10, GSN, GSTM5, GTF2H5, GUCY1A1, GUSBP2, GXYLT2, GYG2, H19, HACD2, HACL1, HADH, HAGLR, HBB, HGD, HIBADH, HID1, HMGN3-AS1, HOXB7, HOXC9, HOXD3, HRCT1, HS6ST3, HSD17B6, HSPB6, HSPB7, IDH3A, IFT172, IGF1R, IGFBP2, IGSF10, IGSF11, IL17RD, IL6ST, KLHL27, SNHG14, IRAG1, IRS1, ITGA9-AS1, ITGB5, ITM2A, ITPR1, ITPRID1, JADE1, JAM2, JCAD, JPH2, KALRN, KANK2, KAT6B, KBTBD12, KCNA1, KCNB1, KCNJ12, KCNJ8, KCNMB4, KIAA1549, KLC4, KLHL13, KRT222, LAMA2, LDB2, LEP, LGI4, LGR4, LIN7B, LINC00323, LINC00622, LINC00921, LINC00937, LINC00942, LINC01305, LIPE, LMF1, LPAR4, LRP5, LRRC1, LRRN1, MACROD1, MAMDC2, MAML2, MANEA, MAOA, MAP3K20, MAPK10, MARK1, MATN2, MBP, MCF2L, MCOLN3, MEIS2, METTL6, MFAP4, MIR214, MITF, MKX, MORF4L2-AS1, MRAS, MRTFB (PMID 25583101)
- MSRB2, MSRB3, MTMR11, MTURN, MUC20, MXRA7, MYL9, MYO15B, MYO3A, MYOC, MYOM1, MYOT, NAALAD2, NAP1L3, NAV2, NCKAP5, NDUFC1, NEIL1, NEO1, NF1, NFIA, NFIB, NKAIN3, NMB, NME3, NME5, NOG, NOS1, NOTCH4, NPR3, NPRL3, NRG3, NRIP2, NRK, NRXN3, NUDT4, NUMB, OBP2A, OCLN, OGFOD1, OGN, OLFML1, OLFML3, OMD, OPRPN, OR51E1, OR7E47P, OSBPL1A, OSR1, OSR2, OTUD7B, OVOL2, OXGR1, OXR1, PADI2, PAK3, PALM, PARVA, PC, PCAT18, PCDH12, PCDH19, PCDH20, PCDH8, PCDH9, PCDHB4, PCDHGA4, PCSK2, PDE1C, PDE4DIP, PDE7B, PDGFD, PDXDC2P-NPIPB14P, PDZRN4, PEG10, PELO, PER3, PEX6, PGCKA1, PHKB, PHLDB1, PHYHD1, PHYHIP, PIP5K1B, PKNOX2, PLAAT3, PLCB1, PLEKHA6, PLEKHB1, PLIN4, PLP1, POLR1HASP, PPM1A, PPP1R12B, PPP1R14A, PPP1R1A, PPP1R36, PRCD, PRELP, PRKAB2, PRLR, PRPSAP1, PRRG3, PRTG, PRUNE2, PRXL2A, PSMG3-AS1, PTCSC1, PTGDS, PTPRB, PYGB, QSER1, QSOX1, RAP1A, RARRES2, RASL11B, RASL12, RBMS3, RBP7, RCAN2, RDH5, RECK, RELN, RHEX, RPL23AP32, RRAGD, RSF1, RSPO1, RTN2, RUNDC3B, S100A1, SAMD12, SCGB2B2, SCIN, SCN3A, SCN4B, SCNN1G, SDK2, SEMA3B, SEMA5A, SEPTIN4, SEPTIN8, SERP1, SERTAD4-AS1, SESTD1, SFRP1, SFRP4, SGCG, SHISA3, SHMT1 (PMID 25583101)
- SHROOM4, SIK2, SIM1, SLC13A2, SLC19A3, SLC25A23, SLC25A42, SLIT3, SLITRK5, SMARCA2, SMIM10, SMIM11, SMIM8, SMOC1, SNCG, SNRNP70, SNTG2, SOBP, SORBS1, SORT1, SOWAHA, SOX4, SOX8, SPATA7, SPINK1, SPIRE1, SPRY1, SRGAP2, SRGAP3, SRL, SSC5D, ST3GAL3, ST6GALNAC5, STAC2, STMN2, STOX1, STUM, STX18-AS1, SUSD5, SV2C, SYCP3, SYNM, TAFA2, TAFA5, TAPT1-AS1, TBC1D16, TBC1D24, TBX15, TBX3, TCEA2, TCEAL7, TESC, THRA, TJP3, TLN2, TM4SF18, TMCC1, TMEM107, TMEM132C, TMEM242, TMEM255A, TMOD2, TMSB15A, TNNC1, TNS1, TP53INP2, TRARG1, TRPS1, TSPAN12, TSPAN18, TTC21B, TTLL1, TTYH1, UGT8, UNC5C, USP13, USP30, USP54, VAV3, VIT, VKORC1L1, VLDLR, VSIG10, WASF3, WDR33, WDSUB1, WNT2B, XG, XPNPEP1, ZBTB10, ZBTB38, ZDHHC2, ZFHX4, ZFPM2, ZIC1, ZNF148, ZNF177, ZNF250, ZNF285, ZNF287, ZNF33B, ZNF385C, ZNF44, ZNF462, ZNF483, ZNF503, ZNF514, ZNF529-AS1, ZNF586, ZNF667-AS1, ZNF781, ZNF836, ZNF84, ZSCAN2 (PMID 25583101)
- AAMP, AARS1, ABCD3, ABCF2, ABI3, ACAA2, ACADM, ACIN1, ACOX1, ACTL6A, ADGRE2, ADGRE3, ADGRG1, AGL, AHCYL1, AIM2, AKR1C3, AKTIP, ANKRD50, ANPEP, ANXA4, APAF1, APOBEC3A, APOBEC3G, ARAP1, ARFIP1, ARHGAP1, ARHGAP25, ARHGEF2, ARHGEF3, ARV1, ATG7, ATP6V1A, ATP6V1B2, ATP6V1C1, BPNT1, BRD8, C2CD5, C2orf42, CALHM2, CARD6, CASP1, CASP10, COA3, CCM2, CCR2, CCT5, CD14, CD160, CD180, CD200R1, CD244, CD93, CDK4, CHST15, CHTF8, CLEC7A, CLN5, CMKLR1, COG2, COG4, COPB2, CPPED1, CPSF2, CPSF3, CRISPLD2, CSF1R, CTBP2, CTR9, CX3CR1, CXCR1, CXCR2, CYB5B, CYBRD1, DAPK1, DARS2, DCAF7, DCPH1, DDX23, DDX60, DDX60L, DECR1, DENND10, DENND2D, DHX32, DMXL2, DOCK8, DPYD, DTX3L, DUSP7, DYNC1I2, ECHDC1, EDEM3, EEA1, ELAC2, ELP3, ENPP5, EOMES, ERLIN1, ESYT1, ETNK1, EXOC1, EXTL3, F2RL1, SIRAL1, FAM78A, FASTKD1, FBXO38, FCGR1A, FCGR1BP, FCGR2A, FCGR3A, FGD4, FGL2, FGR, FIG4, FKBP15, FPGT, FPR1, FPR2, FTSJ3, FUCA1, GAPT, GART, GASK1B, GBA2, GBP1, GBP3, GBP4, GCA, GEMIN5, GIMAP1, GIMAP4, GIMAP5, GIMAP6, GIMAP8, GLB1, GLRX, GLT1D1, GLT8D1, GNPDA1, GNS, GOLGA5, GOLPH3L, GPAT3, GPN3, GPR141, GPR171, GTF2E1, GTF2H1 (PMID 23195993)
- GTF2IRD2B, GVINP1, HAL, HAVCR2, HCK, HDHD2, HERC4, HHEX, HLTF, HMOX1, HPS3, HPSE, HSD17B4, HVCN1, ICAM2, IDH1, IFI16, IFI35, IFNAR1, IGHA1, IGHD, IGK, IGSF6, IL10RB, IL17RA, IL6R, INIP, INPP5B, INTS7, IPO8, IRF2, JAK2, JAML, JCHAIN, KDM1B, KIAA0040, KIAA0930, KLHL8, KLRF1, KMO, KRCC1, LACTB2, LAIR1, LARP4B, LBR, LFNG, LILRA1, LILRB1, LPAR6, LPXN, LRIF1, LRRC25, LRRK2, LRRN3, LTA4H, LYST, M6PR, MAPK14, MARK2, MAT2A, MAT2B, MCM3, MCMBP, MED11, MED20, MEFV, MEGF9, METTL13, MGME1, MINPP1, MKKS, MNDA, MOSPD2, MRPL51, MRPS31, MS4A7, MSH2, MSRB1, MTNAP1, MX2, MYOF, NADK, NAGA, NAGK, NAIP, NAPEPLD, NARS1, NBR1, NCAPD2, NCF2, NCKAP1L, NDUFA8, NDUFAF1, NEK7, NHERF1, NHSL2, NLN, NLRC4, NLRP12, NSF, NUDCD1, NUDT5, NUP43, OAS1, OAS2, OAS3, OGDH, OR52K3P, ORMDL2, OSBPL11, P2RX7, P2RY13, PAICS, PAK1, PAQR8, PARG, PARP1, PARP4, PARP9, PCNX4, PCYOX1, PDK4, PEX11B, PGBD2, PGM2, PHF23, PIGM, PIK3R4, PLSCR1, PLXNB2, POGLUT1, POLH, POLR1B, POLR2B, PPP1R10, PPP1R21, PPP2CB, PRDX1, PRDX3, PREPL, PRF1, PRIM1, PRMT5, PRR5L, PSEN1, PSMA4, PSMA5, QNG1, RAB10, RAB7A (PMID 23195993)
- RB1, RBM6, RCBTB2, RECQL, RIGI, RIMOC1, RIPOR2, RNASEL, RNF111, RPA2, RPAP3, RPE, RPS26, RPS6KA1, RSBN1L, S100A11, SAMD9, SAMD9L, SAMHD1, SCIMP, SCYL3, SDAD1, SEC23B, SEC23IP, SECTM1, SEH1L, SELPLG, SF3B3, SFT2D1, SH2D1B, SH2D3C, SIGLEC9, SIRPB2, SIT1, SLAMF6, SLAMF7, SLC25A11, SLC25A20, SLC35A1, SLC35A5, SLC37A2, SLC71A2, SLC8A1, SLCO4C1, SMCO4, SNAPC3, SNAPIN, SOAT1, SOS1, SPAST, SPN, SPON2, SQOR, ST8SIA4, STAM2, STAT1, STAT2, STEAP4, STIP1, STK38, STK38L, STX7, SULT1B1, SYK, SYNRG, TAP2, TBC1D2B, TFEC, TIMMDC1, TK2, TLR1, TLR10, TLR5, TLR6, TLR8, TMA16, TMEM154, TMEM184C, TMEM229B, TMEM254, TMEM69, TMT1A, TNFAIP1, TIPE2, TNFRSF17, TNFRSF1A, TNFRSF1B, TNFSF10, TNFSF13B, TOP3A, TOR1A, TOR1AIP2, TOR1B, TP53, TRAF3IP3, TRANK1, TRAPPC11, TRAPPC12, TRIM27, TRIP11, TRMT1L, TSNAX, UEVLD, UNC93B1, USO1, USP28, UTP6, VAV1, VNN2, VPS33A, VPS35, VPS41, VPS45, VPS72, WASHC4, XPO1, ZDHHC13, ZDHHC16, ZFTRAF1, ZKSCAN1, ZNF146, ZNF252P, ZNF260, ZNF382, ZNF559, ZNF566, ZNF616, ZNF780B, ZNF799, ZSWIM6 (PMID 23195993)
- CHPT1, CLIP1, NEK4 (PMID 19031421)
- CCR6, RPTN (PMID 14575637)
- HIF1A (PMID 11504687)
- SPRY2 (PMID 20881000)

The compound results in increased expression of mRNA:
- ABCF2, ABL2, ACE2, ACP1, ACSL4, ACTR2, ADAM12, ADAMTS5, ADAMTS8, ADAMTSL4, ADAP2, ADGRE2, ADGRE5, ADORA2A, AEN, AGPS, AK2, AKIRIN2, ALKAL2, ALOX5, ALYREF, AMD1, ANGPT2, ANGPTL6, ANKLE2, ANKRD13C, ANKRD44, ANPEP, ANXA2R, AOAH, AP1S3, AP2B1, AP3M2, APOBEC3B, APOL2, APOL3, APOL4, APOL6, AQP3, AREG, ARF3, ARHGAP25, ARHGAP30, ARHGDIA, ARHGEF1, ARID5A, ARL4C, ARMH1, ARPC4, ARSB, ASAP1, ASGR2, ASPHD2, ATF3, ATF5, ATP13A3, B2M, BAK1, BATF, BATF2, BAX, BCL2A1, BCL2L14, BID, BIRC3, BMAL2, BOP1, BPNT2, BST2, BYSL, C1GALT1, C1QB, C1QC, C2CD4B, C3AR1, C5AR1, C5orf58, C8orf33, C9orf72, CALHM6, CALR, CALU, CAMK4, CAPN14, CAPN15, CAPN2, CARD16, CARD8-AS1, CARINH, CASP1, CBX2, CCDC71L, CCDC88C, CCL13, CCL17, CCL18, CCL19, CCL21, CCL22, CCL26, CCL5, CCL7, CCL8, CCN1, CCNA1, CCND3, CCNYL1, CCR2, CCR7, CCRL2, CD14, CD163, CD180, CD1D, CD27, CD274, CD33, CD37, CD38, CD4, CD40, CD44, CD47, CD48, CD52, CD6, CD84, CD86, CD8B, CD93, CD96, CDC25A, CDC42EP2, CDC42SE1, CDC42SE2, CDK2AP2, CEBPD, CELF2, CEMIP2, CFL1, CFLAR, CFP, CHAC2, CHI3L2, CHM, CHST11, CIITA, CLCF1, CLEC2D, CLEC4C (PMID 24768652)
- CLEC4E, CLEC7A, CLECL1, CLPB, CMKLR1, CMTM7, CNOT7, CNOT9, COA1, COL12A1, COL4A1, COL6A5, CPSF2, CR1, CREM, CRLF2, CRTC3, CSF1, CSF2RA, CSN1S1, CSNK1D, CTDSP2, CTPS1, CTRL, CTSB, CTSS, CXCL10, CXCL11, CXCL17, CXCL2, CXCL6, CXCL9, CXCR3, CXCR4, CXCR6, CXorf38, CYBB, CYBC1, CYFIP2, CYLD, CYP7B1, CYRIA, CYRIB, CYTH4, DAB2, DBNL, DCLRE1B, DCTN5, DDX39A, DDX60, DENND1A, DENND1B, DENND4A, DHX58, DNAJB11, DOCK10, DOCK11, DOCK8, DOK3, DOK5, DPYSL3, DSG3, DTX3L, DUSP3, DYSF, E2F3, EAF2, EFHD2, EHD1, EHD4, EIF4A1, EIF4EBP1, EIF5A, ELF4, ELK4, ELOA, ELP3, ELP6, EME1, EMILIN2, EML4, ENO1, ENTPD1, ENTPD7, EPB41L3, EPOP, EPPK1, EPSTI1, ERI1, ERP27, ERV3-2, ETV6, EVI2A, EVL, FAM20A, FANCA, FARSB, FAS, FASLG, FBXO6, FCER1G, FCGR1A, FCGR1BP, FCGR2A, FCGR2B, FCGR2C, FCGR3B, FCMR, FCN1, FCRL3, FGD2, FGD3, FKBP11, FKBP1A, FLOT1, FLT3LG, FMNL1, FNDC3B, FOSL2, FOXP3, FPR1, FTSJ1, FXYD5, FYB1, FYN, G3BP2, GAB3, GALE, GALM, GALNT10, GALNT2, GALNT6, GART, GBP1, GBP1P1, GBP2, GBP4, GBP5, GCA, GCNT1, GFI1, GFPT1, GFPT2, GIMAP7, GJA4, GJD3, GLIPR2, GLIS3, GLS, GLUL (PMID 24768652)
- GMFB, GMIP, GNA15, GNB1, GNL3L, GOSR2, GPAT2, GPATCH4, GPCPD1, GPR15LG, GPR171, GPR18, GPR19, GPRIN3, GPSM3, GRB2, GREM1, GZMH, HAS3, HCST, HEATR3, HEG1, HELB, HELZ2, HERC5, HK2, HLA-DOB, HM13, HMBS, HP, HPS1, HPSE, HRH1, HS3ST3B1, HSH2D, HSPA13, HSPA6, HSPH1, HTRA3, HYOU1, ICAM2, ICAM3, IDO1, IFI16, IFI27, IFI44, IFI44L, IFI6, IFIH1, IFIT2, IFIT3, IFIT5, IFITM1, IFITM2, IFITM3, IFNA1, IFNAR2, IFRD2, IGFLR1, IGSF6, IKZF1, IKZF3, IL10, IL10RB-DT, IL12B, IL12RB2, IL13, IL15, IL15RA, IL17A, IL17F, IL17RA, IL18R1, IL33R, IL2, IL22, IL2RA, IL31, IL32, IL4, IL4R, IL5, IL6R, IL7, IL7R, IL9, INPP4A, INPP5D, IPO4, IRF8, IRF9, ISG15, ISG20, ISG20L2, ITGB2-AS1, ITGB3, ITGB7, ITPK1-AS1, JAK2, KCNA3, KCNAB2, KCNK6, KDELR2, KDM7A, KIF5B, KLHL6, KLRB1, KLRD1, KPNA4, KRT6A, KRT6B, KYNU, LACTB, LAG3, LAMP3, LAP3, LAPTM5, LAT, LAX1, LBP, LCE3D, LCN2, LCP1, LCP2, LEF1, LGALS2, LGALS9, LILRA1, LILRA4, LILRB1, LILRB4, LIMD2, LINC00487, LINC00996, LINS1, LIPA, LIPG, LMNB1, LPGAT1, LPXN, LRP8, LRRC32, LRRC59, LRRC8C, LY86, LY9, LYAR, LYN, LYSMD2, M6PR (PMID 24768652)
- MAL, MAN2A1, MAPK1, MAPRE1, MARCHF1, MCL1, MCUB, MDFI, ME2, MEDAG, METTL1, MFHAS1, MFNG, MGAT2, MGAT4A, MICB, MIR4435-2HG, MLKL, MMAA, MMP10, MNDA, MPEG1, MPZL2, MRTO4, MS4A1, MS4A4A, MS4A6A, MS4A7, MT1E, MT1F, MT1G, MT1HL1, MTFP1, MTHFD1L, MTHFD2, MTHFR, MVB12A, MX1, MX2, MYC, MYD88, MYL12A, MYO1B, N4BP1, NAA15, NABP1, NAMPT, NCBP2, NCEH1, NCF4, NCLN, NCOA3, NECTIN2, NEURL2, NF2, NFATC2IP, NFKB2, NFKBIE, NIP7, NKG7, NLN, NLRC5, NLRP7, NMI, NOD1, NOL6, NOLC1, NOP2, NRAS, NRCAM, NRG1, NRP2, NRROS, NSUN4, NT5E, NUB1, NUBP1, NUDCD1, NUMA1, NUP160, NUP210, NUP214, NUP98, NXT1, OAS1, OAS2, OASL, OAZ3, ODC1, OLFM4, ORAI2, OSCAR, OSM, OSMR, P2RY1, P2RY10, P2RY13, P2RY2, P2RY6, PAK2, PANK2, PANX1, PAPSS2, PARP10, PARP11, PARP12, PARP14, PARP15, PATL1, PCED1B, PCNX1, PCSK1, PCSK7, PCYT1A, PDE3B, PDE4B, PDLIM5, PDPN, PFKP, PGF, PHC3, PHF11, PI3, PIGM, PIGW, PIM2, PIP4K2A, PITPNC1, PLA1A, PLA2G3, PLAAT4, PLCL2, PLEKHA4, PLEKHO1, PLEKHO2, PLOD2, PLSCR1, PML, PNO1, POLA2, POLR1C, POU2AF1, PPP1R16B, PPP1R18, PPP1R2, PPP1R9B, PPP3R1, PPP4C, PPRC1, PRKCA (PMID 24768652)
- PRKCB, PRKCQ, PRKCQ-AS1, PRKDC, PRKX, PROCR, PRR16, PRSS23, PSMB8, PSMB8-AS1, PSME2, PSME3, PTAFR, PTGER2, PTGIR, PTGS2, PTP4A1, PTPN2, PTPN22, PTPRC, PTPRCAP, PTPRE, PTX3, PUDP, PVR, PVRIG, PYHIN1, R3HDM4, RAB20, RAB27A, RAB29, RAB31, RAB39B, RAC2, RANBP1, RASGRP1, RASGRP2, RASGRP4, RASSF4, RASSF5, RBCK1, RBM15, RBM28, RCAN1, REC8, RELT, RFLNB, RFX5, RGL4, RGS16, RHOG, RIGI, RIPOR2, RNF157, RNF166, RNF213, RNGTT, RNMT, RP2, RPS6KA1, RPS6KA4, RRBP1, RRP9, RSAD2, RTKN2, RUBCNL, RUNX1-IT1, RUNX3, RUVBL1, S100A7, S100A7A, S100A8, S100A9, S1PR1, S1PR3, SAMD9, SAMHD1, SAR1A, SAV1, SBNO2, SCG2, SCML4, SDCBP2-AS1, SDF2L1, SEC22C, SEC24D, SEC61A1, SEH1L, SEL1L, SEL1L3, SELPLG, SEMA4D, SEPTIN6, SERPINA3, SERPINB1, SERPINB3, SERPINB9, SERPINE2, SERPINH1, SETD7, SETX, SFMBT2, SFPQ, SFT2D2, SGMS2, SH2D1A, SH2D2A, SH3BGRL3, SH3TC1, SHC1, SHFL, SHISAL1, SIDT1, SIGLEC6, SIGLEC7, SIPA1L1, SLAMF7, SLC15A3, SLC16A1, SLC16A3, SLC20A1, SLC25A19, SLC25A22, SLC25A25, SLC26A4, SLC2A1, SLC2A3, SLC30A7, SLC34A2, SLC38A10, SLC39A14, SLC39A8, SLC41A2, SLC43A3, SLC47A2, SLC51A, SLC6A6, SLC7A11, SLC9B2, SLCO5A1, SLFN12, SLFN5, SLFNL1, SMC1A, SMCHD1, SND1-IT1, SNHG15, SNORA21, SNRNP40, SNX8 (PMID 24768652)
- SOCS2, SP100, SP110, SP140, SP140L, SPCS3, SPI1, SPIDR, SPOCK2, SPP1, SPTLC2, SRA1, SRGN, SRM, SSH1, ST14, ST3GAL1, STAP1, STAT1, STAT3, STAT5A, STC1, STC2, STEAP1, STEAP4, STING1, STIP1, STK17A, STK17B, STK4, STX11, SUCNR1, SUSD3, SYNCRIP, SYTL3, TBC1D1, TBX21, TCF7, TCIM, TCIRG1, TEAD4, TESPA1, TFEC, TGFB1, TGFBR1, TGM2, THBD, THEMIS, TIGAR, TIGIT, TIMP1, TLNRD1, TLR1, TLR7, TLR8, TM9SF1, TMC6, TMC8, TMEM106A, TMEM131L, TMEM185B, TMEM229B, TNFAIP6, TIPE2, TNFRSF10A, TNFRSF11B, TNFRSF12A, TNFRSF1B, TNFRSF4, TNFSF13B, TNFSF4, TNFSF8, TNIP2, TOR1A, TPK1, TPM4, TPP1, TRAC, TRAF3, TRANK1, TRIM14, TRIM22, TRIM69, TRPV2, TSPAN3, TSPOAP1-AS1, TSR1, TTN, TXK, TXNL4B, TYROBP, UAP1, UBASH3B, UBE2D1, UBE2L6, UBFD1, UGGT1, UHMK1, UHRF1, ULBP2, UPP1, URB2, USP18, VASP, VCAN, VENTX, VIM, VMP1, VSNL1, WARS1, WAS, WDR1, WDR5, WDR89, WIPF1, XAF1, XDH, XRN1, YARS1, YWHAH, ZAP70, ZBP1, ZBTB24, ZC3H12D, ZC3HAV1, ZFC3H1, ZFP36, ZNF101, ZNF367, ZNF557, ZNF593, ZNF80, ZNF831, ZNFX1, ZPR1, ZYX (PMID 24768652)
- ABCC1, ABCD3, ACAP1, ACKR4, ACOT7, ACOT9, ACTB, ADA2, ADAM10, ADAM19, ADAM8, ADAMTS1, ADAMTS3, ADAMTS9, ADAMTSL1, ADGRD1, ADORA2B, ADPGK, AGO2, AGPAT5, AIF1, AIM2, AKNA, AKR1B10, ALDH3A1, ALG10, ALG2, ALOX15, ALOX5AP, ANGPTL4, ANP32E, ANXA2, AP5S1, APBB1IP, APEX2, API5, APOBEC3A, APOBEC3F, APOBEC3G, APOL1, ARFGEF1, ARHGAP15, ARHGAP4, ARHGAP45, ARHGAP9, ARHGDIB, ARID3B, ARL4D, ARPC1B, ARPC5L, ARRB2, ASCC3, ASF1B, ATAD2, ATG3, ATG5, ATL3, ATP13A1, ATP8B2, AVIL, AVL9, B3GALT6, BATF3, BCAT1, BDKRB2, BICC1, BIN2, BLM, BMP1, BNC1, BRIP1, BTBD19, BTK, BUB1, C11orf21, C16orf54, C17orf58, C1orf162, C1QBP, C1QTNF1, C1R, C1RL-AS1, C1S, C3, C4orf46, C8orf48, CA2, CALM3, CARHSP1, CASP4, CBLB, CBR3-AS1, CCDC102B, CCDC137, CCDC167, CCL2, CCNA2, CCNB1, CCND2, CCNE1, CCNE2, CCR1, CCR5, CCR6, CD1B, CD1C, CD1E, CD2, CD209, CD226, CD24, CD247, CD28, CD300A, CD3D, CD3E, CD3G, CD5, CD80, CD8A, CDC45, CDC7, CDCA2, CDCA5, CDCA8, CDCP1, CDH3, CDK1, CDK2, CDK5R1, CDKN3, CDT1, CEMIP, CENPE, CENPK, CENPN, CENPW, CEP55, CFB, CH25H, CHEK1, CHN1, CISD2, CISH, CKLF, CLCN5, CLEC10A, CLEC4A, CLEC4D, CLEC4G (PMID 25583101)
- CMPK2, CNFN, COL4A3, COL4A4, COL6A6, CORO1A, COTL1, CPEB2, CRELD2, CRTAM, CSF1R, CSF2RB, CSRNP2, CST7, CTSC, CTSL, CTSLP8, CTSW, CTSZ, CX3CR1, CXCL1, CXCL16, CXCL3, CXCR2, CYB5R4, CYBA, CYP1B1, CYP27B1, CYTIP, DAPP1, DBF4, DCAF13, DCAF7, DCAF8, DCANP1, DDIAS, DDX21, DDX28, DEF6, DEFB4A, DENND1C, DENND2D, DENR, DEPDC1B, DFFA, DHFR, DIAPH1, DNASE1L3, DNMT1, DOCK2, DOK2, DPEP2, DPH2, DPP3, DPY19L1, DSC2, DTL, DUOX1, DUOX2, DUOXA1, DUOXA2, DUSP5, E2F7, EBI3, EBNA1BP2, ECE2, ECT2, EDEM1, EIF4A3, EIF4G3, EMP3, ENTR1, EOMES, EP400P1, EPHA2, ERAP2, ESCO2, ESPL1, ETHE1, ETS1, ETV7, EVI2B, EXOG, F12, FAM110C, FAM111B, FAM169A, FAM20C, FAM238C, FAM78A, SACK1D, FARSA, FBN1, FBN2, FBXO5, FCRLA, FDCSP, FEN1, FERMT3, FGFBP1, FGL2, FGR, FHIP1A, FJX1, FKRP, FLT1, FLVCR2, FOSL1, FOXF1, FPR3, FUT2, FUT3, FUT4, GABPB1, GALNT14, GBP3, GCH1, GCLM, GFUS, GINS2, GLIPR1, GLRX3, GMFG, GMPPB, GNA14, GNB2, GNG2, GNLY, GOLT1B, GPAT3, GPR183, GPR39, GPR4, GPR65, GPR68, GPX2, GSDMC, GSDMD, GSPT1, GVINP1, GZMA, GZMB, GZMK, H2AX, H3C3, H6PD, HAPLN3, HAPSTR1, HBEGF, HCAR3 (PMID 25583101)

Compound: Nickel (MeSH D009532)
